Naproxen
Rattus norvegicus, Comparative Toxicogenomics Database, MeSH D009288

Naproxen results in decreased activity of protein:
- Ptgs1 (PMID 25034942)
- Ptgs2 (PMID 9258749)
- Slco1a1 (PMID 11883641)

Naproxen results in increased activity of protein:
- Ppara, Pparg (PMID 11755111)

Naproxen binds to protein:
- Alb (PMID 22178666)

Naproxen results in decreased expression of protein:
- Cat (PMID 25034942)

Naproxen results in increased expression of mRNA:
- Nos2 (PMID 16944022)

Interactions in context:
- [Naproxen binds to Cobalt] which binds to ALB protein (PMID 22178666)
- [Naproxen co-treated with Sumatriptan] inhibits the reaction [Capsaicin affects the expression of BDNF protein] (PMID 22150557)
- Naproxen inhibits the reaction [Capsaicin affects the expression of BDNF protein] (PMID 22150557)
- [Naproxen co-treated with Sumatriptan] inhibits the reaction [Capsaicin results in increased expression of CCL2 protein] (PMID 22150557)
- Naproxen inhibits the reaction [Capsaicin results in increased expression of CCL2 protein] (PMID 22150557)
- [Naproxen co-treated with Sumatriptan] inhibits the reaction [Capsaicin results in increased expression of CCL20 protein] (PMID 22150557)
- Naproxen inhibits the reaction [Capsaicin results in increased expression of CCL20 protein] (PMID 22150557)
- [Naproxen co-treated with Sumatriptan] inhibits the reaction [Capsaicin results in increased expression of CCL22 protein] (PMID 22150557)
- Naproxen inhibits the reaction [Capsaicin results in increased expression of CCL22 protein] (PMID 22150557)
- [Naproxen co-treated with Sumatriptan] inhibits the reaction [Capsaicin results in increased expression of CCL3 protein] (PMID 22150557)
- Naproxen inhibits the reaction [Capsaicin results in increased expression of CCL3 protein] (PMID 22150557)
- [Naproxen co-treated with Sumatriptan] inhibits the reaction [Capsaicin results in increased expression of CCR4 protein] (PMID 22150557)
- Naproxen inhibits the reaction [Capsaicin results in increased expression of CCR4 protein] (PMID 22150557)
- Naproxen affects the reaction [Capsaicin results in increased expression of CD80 protein] (PMID 22150557)
- [Naproxen co-treated with Sumatriptan] affects the reaction [Capsaicin results in increased expression of CD80 protein] (PMID 22150557)
- [Naproxen co-treated with Sumatriptan] inhibits the reaction [Capsaicin results in increased expression of CILK1 protein] (PMID 22150557)
- Naproxen inhibits the reaction [Capsaicin results in increased expression of CILK1 protein] (PMID 22150557)
- [Naproxen co-treated with Sumatriptan] inhibits the reaction [Capsaicin results in increased expression of CNTF protein] (PMID 22150557)
- Naproxen inhibits the reaction [Capsaicin results in increased expression of CNTF protein] (PMID 22150557)
- [Naproxen co-treated with Sumatriptan] inhibits the reaction [Capsaicin results in increased expression of CNTFR protein] (PMID 22150557)
- Naproxen inhibits the reaction [Capsaicin results in increased expression of CNTFR protein] (PMID 22150557)
- [Naproxen co-treated with Sumatriptan] inhibits the reaction [Capsaicin results in increased expression of CSF2 protein] (PMID 22150557)
- Naproxen inhibits the reaction [Capsaicin results in increased expression of CSF2 protein] (PMID 22150557)
- [Naproxen co-treated with Sumatriptan] inhibits the reaction [Capsaicin results in increased expression of CTNNB1 protein] (PMID 22150557)
- Naproxen inhibits the reaction [Capsaicin results in increased expression of CTNNB1 protein] (PMID 22150557)
- [Naproxen co-treated with Sumatriptan] inhibits the reaction [Capsaicin affects the expression of CX3CL1 protein] (PMID 22150557)
- Naproxen inhibits the reaction [Capsaicin affects the expression of CX3CL1 protein] (PMID 22150557)
- [Naproxen co-treated with Sumatriptan] inhibits the reaction [Capsaicin results in increased expression of CXCL10 protein] (PMID 22150557)
- Naproxen inhibits the reaction [Capsaicin results in increased expression of CXCL10 protein] (PMID 22150557)
- [Naproxen co-treated with Sumatriptan] inhibits the reaction [Capsaicin results in increased expression of CXCL2 protein] (PMID 22150557)
- Naproxen inhibits the reaction [Capsaicin results in increased expression of CXCL2 protein] (PMID 22150557)
- [Naproxen co-treated with Sumatriptan] inhibits the reaction [Capsaicin results in increased expression of CXCL5 protein] (PMID 22150557)
- Naproxen inhibits the reaction [Capsaicin results in increased expression of CXCL5 protein] (PMID 22150557)
- [Naproxen co-treated with Sumatriptan] inhibits the reaction [Capsaicin results in increased expression of CXCR4 protein] (PMID 22150557)
- Naproxen inhibits the reaction [Capsaicin results in increased expression of CXCR4 protein] (PMID 22150557)
- [Naproxen co-treated with Sumatriptan] inhibits the reaction [Capsaicin results in increased expression of ERRFI1 protein] (PMID 22150557)
- Naproxen inhibits the reaction [Capsaicin results in increased expression of ERRFI1 protein] (PMID 22150557)
- [Naproxen co-treated with Sumatriptan] inhibits the reaction [Capsaicin results in increased expression of FADD protein] (PMID 22150557)
- Naproxen inhibits the reaction [Capsaicin results in increased expression of FADD protein] (PMID 22150557)
- [Naproxen co-treated with Sumatriptan] inhibits the reaction [Capsaicin results in increased expression of FAS protein] (PMID 22150557)
- Naproxen inhibits the reaction [Capsaicin results in increased expression of FAS protein] (PMID 22150557)
- [Naproxen co-treated with Sumatriptan] inhibits the reaction [Capsaicin results in increased expression of FASLG protein] (PMID 22150557)
- Naproxen inhibits the reaction [Capsaicin results in increased expression of FASLG protein] (PMID 22150557)
- [Naproxen co-treated with Sumatriptan] inhibits the reaction [Capsaicin affects the expression of FGFBP1 protein] (PMID 22150557)
- Naproxen inhibits the reaction [Capsaicin affects the expression of FGFBP1 protein] (PMID 22150557)
- [Naproxen co-treated with Sumatriptan] inhibits the reaction [Capsaicin results in increased expression of FGL1 protein] (PMID 22150557)
- Naproxen inhibits the reaction [Capsaicin results in increased expression of FGL1 protein] (PMID 22150557)
- [Naproxen co-treated with Sumatriptan] inhibits the reaction [Capsaicin results in increased expression of FSTL1 protein] (PMID 22150557)
- Naproxen inhibits the reaction [Capsaicin results in increased expression of FSTL1 protein] (PMID 22150557)
- [Naproxen co-treated with Sumatriptan] inhibits the reaction [Capsaicin affects the expression of GFRA1 protein] (PMID 22150557)
- Naproxen inhibits the reaction [Capsaicin affects the expression of GFRA1 protein] (PMID 22150557)
- [Naproxen co-treated with Sumatriptan] inhibits the reaction [Capsaicin affects the expression of GFRA2 protein] (PMID 22150557)
- Naproxen inhibits the reaction [Capsaicin affects the expression of GFRA2 protein] (PMID 22150557)
- [Naproxen co-treated with Sumatriptan] inhibits the reaction [Capsaicin results in increased expression of GH1 protein] (PMID 22150557)
- Naproxen inhibits the reaction [Capsaicin results in increased expression of GH1 protein] (PMID 22150557)
- [Naproxen co-treated with Sumatriptan] inhibits the reaction [Capsaicin results in increased expression of GHR protein] (PMID 22150557)
- Naproxen inhibits the reaction [Capsaicin results in increased expression of GHR protein] (PMID 22150557)
- [Naproxen co-treated with Sumatriptan] inhibits the reaction [Capsaicin results in increased expression of HCRT protein] (PMID 22150557)
- Naproxen inhibits the reaction [Capsaicin results in increased expression of HCRT protein] (PMID 22150557)
- [Naproxen co-treated with Sumatriptan] inhibits the reaction [Capsaicin affects the expression of IDE protein] (PMID 22150557)
- Naproxen inhibits the reaction [Capsaicin affects the expression of IDE protein] (PMID 22150557)
- [Naproxen co-treated with Sumatriptan] inhibits the reaction [Capsaicin results in decreased expression of IFNG protein] (PMID 22150557)
- Naproxen inhibits the reaction [Capsaicin results in decreased expression of IFNG protein] (PMID 22150557)
- [Naproxen co-treated with Sumatriptan] inhibits the reaction [Capsaicin results in increased expression of IL10 protein] (PMID 22150557)
- Naproxen inhibits the reaction [Capsaicin results in increased expression of IL10 protein] (PMID 22150557)
- [Naproxen co-treated with Sumatriptan] inhibits the reaction [Capsaicin results in increased expression of IL13 protein] (PMID 22150557)
- Naproxen inhibits the reaction [Capsaicin results in increased expression of IL13 protein] (PMID 22150557)
- [Naproxen co-treated with Sumatriptan] inhibits the reaction [Capsaicin results in decreased expression of IL1A protein] (PMID 22150557)
- Naproxen inhibits the reaction [Capsaicin results in decreased expression of IL1A protein] (PMID 22150557)
- [Naproxen co-treated with Sumatriptan] inhibits the reaction [Capsaicin affects the expression of IL1B protein] (PMID 22150557)
- Naproxen inhibits the reaction [Capsaicin affects the expression of IL1B protein] (PMID 22150557)
- [Naproxen co-treated with Sumatriptan] inhibits the reaction [Capsaicin results in increased expression of IL2 protein] (PMID 22150557)
- Naproxen inhibits the reaction [Capsaicin results in increased expression of IL2 protein] (PMID 22150557)
- [Naproxen co-treated with Sumatriptan] inhibits the reaction [Capsaicin affects the expression of IL3 protein] (PMID 22150557)
- Naproxen inhibits the reaction [Capsaicin affects the expression of IL3 protein] (PMID 22150557)
- [Naproxen co-treated with Sumatriptan] inhibits the reaction [Capsaicin results in increased expression of IL4 protein] (PMID 22150557)
- Naproxen inhibits the reaction [Capsaicin results in increased expression of IL4 protein] (PMID 22150557)
- [Naproxen co-treated with Sumatriptan] inhibits the reaction [Capsaicin results in increased expression of IL5 protein] (PMID 22150557)
- Naproxen inhibits the reaction [Capsaicin results in increased expression of IL5 protein] (PMID 22150557)
- [Naproxen co-treated with Sumatriptan] inhibits the reaction [Capsaicin results in increased expression of IL6 protein] (PMID 22150557)
- Naproxen inhibits the reaction [Capsaicin results in increased expression of IL6 protein] (PMID 22150557)
- Naproxen inhibits the reaction [Capsaicin results in increased expression of INHBA protein] (PMID 22150557)
- [Naproxen co-treated with Sumatriptan] inhibits the reaction [Capsaicin results in increased expression of INS1 protein] (PMID 22150557)
- Naproxen inhibits the reaction [Capsaicin results in increased expression of INS1 protein] (PMID 22150557)
- [Naproxen co-treated with Sumatriptan] inhibits the reaction [Capsaicin results in increased expression of LEP protein] (PMID 22150557)
- Naproxen inhibits the reaction [Capsaicin results in increased expression of LEP protein] (PMID 22150557)
- [Naproxen co-treated with Sumatriptan] inhibits the reaction [Capsaicin results in increased expression of MIF protein] (PMID 22150557)
- Naproxen inhibits the reaction [Capsaicin results in increased expression of MIF protein] (PMID 22150557)
- [Naproxen co-treated with Sumatriptan] inhibits the reaction [Capsaicin results in increased expression of MMP13 protein] (PMID 22150557)
- Naproxen inhibits the reaction [Capsaicin results in increased expression of MMP13 protein] (PMID 22150557)
- [Naproxen co-treated with Sumatriptan] inhibits the reaction [Capsaicin results in increased expression of MMP2 protein] (PMID 22150557)
- Naproxen inhibits the reaction [Capsaicin results in increased expression of MMP2 protein] (PMID 22150557)
- [Naproxen co-treated with Sumatriptan] inhibits the reaction [Capsaicin results in increased expression of MUSK protein] (PMID 22150557)
- Naproxen inhibits the reaction [Capsaicin results in increased expression of MUSK protein] (PMID 22150557)
- [Naproxen co-treated with Sumatriptan] inhibits the reaction [Capsaicin results in increased expression of NGF protein] (PMID 22150557)
- Naproxen inhibits the reaction [Capsaicin results in increased expression of NGF protein] (PMID 22150557)
- [Naproxen co-treated with Sumatriptan] inhibits the reaction [Capsaicin results in increased expression of NGFR protein] (PMID 22150557)
- Naproxen inhibits the reaction [Capsaicin results in increased expression of NGFR protein] (PMID 22150557)
- [Naproxen co-treated with Sumatriptan] inhibits the reaction [Capsaicin results in increased expression of NRP1 protein] (PMID 22150557)
- Naproxen inhibits the reaction [Capsaicin results in increased expression of NRP1 protein] (PMID 22150557)
- [Naproxen co-treated with Sumatriptan] inhibits the reaction [Capsaicin results in increased expression of PDGFA protein] (PMID 22150557)
- Naproxen inhibits the reaction [Capsaicin results in increased expression of PDGFA protein] (PMID 22150557)
- [Naproxen co-treated with Sumatriptan] inhibits the reaction [Capsaicin affects the expression of PLIN2 protein] (PMID 22150557)
- Naproxen inhibits the reaction [Capsaicin affects the expression of PLIN2 protein] (PMID 22150557)
- [Naproxen co-treated with Sumatriptan] inhibits the reaction [Capsaicin results in increased expression of POMC protein] (PMID 22150557)
- Naproxen inhibits the reaction [Capsaicin results in increased expression of POMC protein] (PMID 22150557)
- [Naproxen co-treated with Sumatriptan] inhibits the reaction [Capsaicin results in increased expression of PRKAA1 protein] (PMID 22150557)
- Naproxen inhibits the reaction [Capsaicin results in increased expression of PRKAA1 protein] (PMID 22150557)
- [Naproxen co-treated with Sumatriptan] inhibits the reaction [Capsaicin results in increased expression of PRLR protein] (PMID 22150557)
- Naproxen inhibits the reaction [Capsaicin results in increased expression of PRLR protein] (PMID 22150557)
- [Naproxen co-treated with Sumatriptan] inhibits the reaction [Capsaicin results in increased expression of PROK1 protein] (PMID 22150557)
- Naproxen inhibits the reaction [Capsaicin results in increased expression of PROK1 protein] (PMID 22150557)
- [Naproxen co-treated with Sumatriptan] inhibits the reaction [Capsaicin results in increased expression of RETN protein] (PMID 22150557)
- Naproxen inhibits the reaction [Capsaicin results in increased expression of RETN protein] (PMID 22150557)
- [Naproxen co-treated with Sumatriptan] inhibits the reaction [Capsaicin results in increased expression of RETNLB protein] (PMID 22150557)
- Naproxen inhibits the reaction [Capsaicin results in increased expression of RETNLB protein] (PMID 22150557)
- [Naproxen co-treated with Sumatriptan] inhibits the reaction [Capsaicin results in increased expression of SELE protein] (PMID 22150557)
- Naproxen inhibits the reaction [Capsaicin results in increased expression of SELE protein] (PMID 22150557)
- [Naproxen co-treated with Sumatriptan] inhibits the reaction [Capsaicin results in increased expression of SELL protein] (PMID 22150557)
- Naproxen inhibits the reaction [Capsaicin results in increased expression of SELL protein] (PMID 22150557)
- Naproxen inhibits the reaction [SLCO1A1 protein results in increased uptake of estradiol-17 beta-glucuronide] (PMID 11883641)
- [Naproxen co-treated with Sumatriptan] inhibits the reaction [Capsaicin results in increased expression of SPP1 protein] (PMID 22150557)
- Naproxen inhibits the reaction [Capsaicin results in increased expression of SPP1 protein] (PMID 22150557)
- [Naproxen co-treated with Sumatriptan] inhibits the reaction [Capsaicin results in increased expression of TAL1 protein] (PMID 22150557)
- Naproxen inhibits the reaction [Capsaicin results in increased expression of TAL1 protein] (PMID 22150557)
- [Naproxen co-treated with Sumatriptan] inhibits the reaction [Capsaicin results in increased expression of TEK protein] (PMID 22150557)
- Naproxen inhibits the reaction [Capsaicin results in increased expression of TEK protein] (PMID 22150557)
- [Naproxen co-treated with Sumatriptan] inhibits the reaction [Capsaicin results in increased expression of TGFB1 protein] (PMID 22150557)
- Naproxen inhibits the reaction [Capsaicin results in increased expression of TGFB1 protein] (PMID 22150557)
- [Naproxen co-treated with Sumatriptan] inhibits the reaction [Capsaicin results in increased expression of TGFB2 protein] (PMID 22150557)
- Naproxen inhibits the reaction [Capsaicin results in increased expression of TGFB2 protein] (PMID 22150557)
- [Naproxen co-treated with Sumatriptan] inhibits the reaction [Capsaicin results in increased expression of TGFB3 protein] (PMID 22150557)
- Naproxen inhibits the reaction [Capsaicin results in increased expression of TGFB3 protein] (PMID 22150557)
- [Naproxen co-treated with Sumatriptan] inhibits the reaction [Capsaicin results in increased expression of TIMP1 protein] (PMID 22150557)
- Naproxen inhibits the reaction [Capsaicin results in increased expression of TIMP1 protein] (PMID 22150557)
- [Naproxen co-treated with Sumatriptan] inhibits the reaction [Capsaicin results in increased expression of TIMP2 protein] (PMID 22150557)
- Naproxen inhibits the reaction [Capsaicin results in increased expression of TIMP2 protein] (PMID 22150557)
- [Naproxen co-treated with Sumatriptan] inhibits the reaction [Capsaicin results in increased expression of TIMP3 protein] (PMID 22150557)
- Naproxen inhibits the reaction [Capsaicin results in increased expression of TIMP3 protein] (PMID 22150557)
- [Naproxen co-treated with Sumatriptan] inhibits the reaction [Capsaicin results in increased expression of TLR4 protein] (PMID 22150557)
- Naproxen inhibits the reaction [Capsaicin results in increased expression of TLR4 protein] (PMID 22150557)
- [Naproxen co-treated with Sumatriptan] inhibits the reaction [Capsaicin results in increased expression of TNF protein] (PMID 22150557)
- Naproxen inhibits the reaction [Capsaicin results in increased expression of TNF protein] (PMID 22150557)
- [Naproxen co-treated with Sumatriptan] inhibits the reaction [Capsaicin affects the expression of TNFRSF19 protein] (PMID 22150557)
- Naproxen inhibits the reaction [Capsaicin affects the expression of TNFRSF19 protein] (PMID 22150557)
- [Naproxen co-treated with Sumatriptan] inhibits the reaction [Capsaicin results in increased expression of TNFSF10 protein] (PMID 22150557)
- Naproxen inhibits the reaction [Capsaicin results in increased expression of TNFSF10 protein] (PMID 22150557)
- UGT2B1 protein results in increased glucuronidation of Naproxen (PMID 8302279)
- [Naproxen co-treated with Sumatriptan] inhibits the reaction [Capsaicin results in increased expression of VCAM1 protein] (PMID 22150557)
- Naproxen inhibits the reaction [Capsaicin results in increased expression of VCAM1 protein] (PMID 22150557)
- [Naproxen co-treated with Sumatriptan] inhibits the reaction [Capsaicin results in increased expression of VEGFA protein] (PMID 22150557)
- Naproxen inhibits the reaction [Capsaicin results in increased expression of VEGFA protein] (PMID 22150557)

Effects on cell and tissue processes:
- Naproxen results in decreased cell chemotaxis, in Neutrophils (PMID 314231)
- Naproxen affects glutathione metabolic process, in Testis (PMID 25034942)
- [Naproxen affects glutathione metabolic process] which results in decreased abundance of Glutathione, in Testis (PMID 25034942)
- Calcium affects the reaction [Naproxen inhibits the reaction [Norepinephrine results in increased glycogen catabolic process]], in Liver (PMID 7713362)
- Naproxen inhibits the reaction [Methotrexate results in increased glycogen catabolic process], in Liver (PMID 7713362)
- Naproxen inhibits the reaction [Norepinephrine results in increased glycogen catabolic process], in Liver (PMID 7713362)
- Naproxen inhibits the reaction [Phenylephrine results in increased glycogen catabolic process], in Liver (PMID 7713362)
- 2,5-dimethylfuran inhibits the reaction [Naproxen results in increased membrane lipid catabolic process], in Microsomes, Liver (PMID 7718302)
- alpha-Tocopherol inhibits the reaction [Naproxen results in increased membrane lipid catabolic process], in Microsomes, Liver (PMID 7718302)
- NADP deficiency inhibits the reaction [Naproxen metabolite results in increased membrane lipid catabolic process], in Microsomes, Liver (PMID 7718302)
- NADP deficiency inhibits the reaction [Naproxen results in increased membrane lipid catabolic process], in Microsomes, Liver (PMID 7718302)
- Naproxen metabolite results in increased membrane lipid catabolic process, in Microsomes, Liver (PMID 7718302)
- Naproxen results in increased membrane lipid catabolic process, in Microsomes, Liver (PMID 7718302)
- Naproxen results in increased membrane lipid catabolic process, in Hepatocytes, Cells, Cultured (PMID 9583089)
- Proadifen inhibits the reaction [Naproxen results in increased membrane lipid catabolic process], in Microsomes, Liver (PMID 7718302)
- triethylenediamine inhibits the reaction [Naproxen results in increased membrane lipid catabolic process], in Microsomes, Liver (PMID 7718302)
- Naproxen inhibits the reaction [Ozone results in increased prostaglandin biosynthetic process], in Abdomen, Arteries (PMID 22155309)
- Naproxen affects prostaglandin metabolic process, in Testis (PMID 25034942)
- [Naproxen affects prostaglandin metabolic process] which results in decreased abundance of Dinoprost, in Testis (PMID 25034942)
- [Naproxen affects prostaglandin metabolic process] which results in decreased abundance of Dinoprostone, in Testis (PMID 25034942)
- Naproxen results in increased regulation of blood pressure, in Blood Vessels (PMID 9566780)
- Naproxen results in increased response to oxidative stress, in Hepatocytes, Cells, Cultured (PMID 9583089)
- Naproxen results in increased response to oxidative stress, in Liver (PMID 16472794)
- Naproxen results in decreased spermatogenesis, in Epididymis (PMID 25034942)
- Naproxen results in decreased sperm motility, in Epididymis (PMID 25034942)
- Naproxen affects xenobiotic catabolic process, in Liver (PMID 16472794)
